Regulon: FixJ regulon
Species: Bradyrhizobium sp. BTAi1
Database: RegPrecise 3
Biological process: Oxidative stress response
Effector: Oxygen
Regulator family: LuxR
Regulator locus tag: BBta_2789
Regulog: FixJ - Rhizobiales
Regulator type: Transcription factor
Regulation mode: activator
Size: 1 genes in 1 operons
Method: comparative genomics reconstruction; positions are relative to the first gene's start codon

Regulated operons:
Operon fixK
  Sites: CTACGTATATCTACGTAA at -102 (score 4.5); GTAAGGGAACGTCCTTAA at -88 (score 4.5)
  fixK (BBta_2786): Nitrogen fixation and oxygen response transcriptional regulator FixK, Crp family
